Organism: Lactiplantibacillus plantarum (strain ATCC BAA-793 / NCIMB 8826 / WCFS1) (Lactobacillus plantarum)

Member: GTP 3',8-cyclase, gene moaA (lp_1480), UniProt Q88WY1, EC 4.1.99.22
  GTP + AH2 + S-adenosyl-L-methionine = (8S)-3',8-cyclo-7,8-dihydroguanosine 5'-triphosphate + 5'-deoxyadenosine + L-methionine + A + H(+) [RHEA:49576]
  Cofactors: [4Fe-4S] cluster
  Function: Catalyzes the cyclization of GTP to (8S)-3',8-cyclo-7,8-dihydroguanosine 5'-triphosphate.
  Evidence for the pathway: by sequence model
Member: Cyclic pyranopterin monophosphate synthase, gene moaC (lp_1492), UniProt Q88WW9, EC 4.6.1.17
  (8S)-3',8-cyclo-7,8-dihydroguanosine 5'-triphosphate = cyclic pyranopterin phosphate + diphosphate [RHEA:49580]
  Evidence for the pathway: by sequence model

Pathway: molybdopterin biosynthesis (cofactor biosynthesis) in Lactiplantibacillus plantarum (strain ATCC BAA-793 / NCIMB 8826 / WCFS1) (Lactobacillus plantarum).
